Organism: Drosophila melanogaster

Components:
- Rad9 (Cell cycle checkpoint control protein Rad9, UniProt O96533)
- Hus1-like (Checkpoint protein Hus1-like, UniProt Q9VN60)
- Rad1 (DNA repair protein Rad1, UniProt Q9VQD4)

EC: 3.1.11.2
Evidence: physical interaction evidence used in manual assertion (ECO:0000353); intact:EBI-61301954
References: PMID 22666434

Complex: Checkpoint clamp complex
Complex Portal accession: CPX-26440
Also called: 9-1-1 complex; Rad9-Hus1-Rad1 clamp complex

Enables the DNA repair pathways to restore the integrity of the DNA prior to DNA synthesis or separation of the replicated chromosomes. In response to genotoxic damage, the 9-1-1 complex is loaded around DNA by the Rad17-containing clamp loader. The DNA-bound 9-1-1 complex then facilitates ATR-mediated phosphorylation and activation of chk1 (P34208), a protein kinase that regulates S-phase progression, G2/M arrest, and replication fork stabilization.

Gene Ontology: DNA damage checkpoint signaling (GO:0000077); 3'-5' exonuclease activity (GO:0008408); checkpoint clamp complex (GO:0030896)